Reaction: NADH (MNXM10) + (E)-4-hydroxy-3-methylbut 2-en-1-yl diphosphate (MNXM1370499) = isopentenyl diphosphate (MNXM83) + NAD(+) (MNXM8) + H2O (WATER)
Not balanced or not checked.
Compounds:
- NADH (MNXM10; chebi:57945), C21H27N7O14P2, charge -2, SMILES NC(=O)C1=CN([C@@H]2O[C@H](COP(=O)([O-])OP(=O)([O-])OC[C@H]3O[C@@H](N4C=NC5=C4N=CN=C5N)[C@H](O)[C@@H]3O)[C@@H](O)[C@H]2O)C=CC1
- (E)-4-hydroxy-3-methylbut 2-en-1-yl diphosphate (MNXM1370499; seedM:cpd29213)
- isopentenyl diphosphate (MNXM83; chebi:128769), C5H9O7P2, charge -3, SMILES C=C(C)CCOP(=O)([O-])OP(=O)([O-])[O-]
- NAD(+) (MNXM8; chebi:57540), C21H26N7O14P2, charge -1, SMILES NC(=O)C1=CC=C[N+]([C@@H]2O[C@H](COP(=O)([O-])OP(=O)([O-])OC[C@H]3O[C@@H](N4C=NC5=C4N=CN=C5N)[C@H](O)[C@@H]3O)[C@@H](O)[C@H]2O)=C1
- H2O (WATER; mnx:WATER), H2O, charge 0, SMILES [H]O[H]

The same reaction in each source database:
- ModelSEED: H2O + NAD + H+ + Isopentenyldiphosphate = NADH + (E)-4-hydroxy-3-methylbut 2-en-1-yl diphosphate

Names: 4-hydroxy-3-methylbut-2-enyl diphosphate reductase; 1.17.1.2-RXN.c.sorghumexp.NAD_NADH; 1.17.1.2-RXN.d.chlamyexp.NAD_NADH
EC numbers: 1.17.1.2 (Transferred entry: 1.17.7.4)
Source identifiers: ModelSEED rxn38844, ModelSEED rxn38851
MetaNetX MNXR195477
